SynGO synapse annotation of Flrt2
GO-CAM causal activity model. Organism: Rattus norvegicus.
Rationale: Figure 1j, 2: confocal imaging of immunofluorescence labeling for FLRT2, Bassoon (BSN) and PSD-95 (DLG4) in hippocampal neurons from rat brain cryosections showed localization was "opposed to the presynaptic marker Bassoon, confirming a postsynaptic localization." Localization to dendritic spines was confirmed at higher magnification (Fig. 2). Based on the known transmembrane topology of this protein, "integral component of ... membrane" term was selected.. Experimental description: M&M: "Immunofluorescent staining for synaptic proteins in hippocampal sections was performed in 16 μm-thick cryosections from rat brains perfused with 2% paraformaldehyde (PFA) solution." antibody: goat Anti-FLRT2, R&D Systems, Cat #AF2877; RRID: AB_2106600

Annotated activities:
1. activity of Flrt2 [PMID 29983322]
   occurs in: postsynaptic membrane (part of glutamatergic synapse (part of hippocampal formation)) [PMID 29983322]

Gene products: Flrt2